Glycerolipid Metabolism in Saccharomyces cerevisiae S288C
Subsystem of iMM904, a genome-scale metabolic model of Saccharomyces cerevisiae S288C. It holds 12 reactions and 18 genes.

- D-Glyceraldehyde + H+ + Nicotinamide adenine dinucleotide phosphate - reduced => Glycerol + Nicotinamide adenine dinucleotide phosphate in the cytosol. Alcohol dehydrogenase  glycerol  NADP (EC 1.1.1.372, 1.1.1.72, 1.1.1.21, 1.1.1.2), encoded by GRE3 [YHR104W] or YPR1 [YDR368W]. Rhea 23594, 23595; KEGG R01041; MetaNetX MNXR95711.
- Glycerol + Nicotinamide adenine dinucleotide phosphate => Dihydroxyacetone + H+ + Nicotinamide adenine dinucleotide phosphate - reduced in the cytosol. Glycerol dehydrogenase  NADP dependent (EC 1.1.1.156), encoded by GCY1 [YOR120W]. Rhea 12753, 12755; KEGG R01039; MetaNetX MNXR100327.
- ATP + Dihydroxyacetone => ADP + Dihydroxyacetone phosphate + H+ in the cytosol. Dihydroxyacetone kinase (EC 2.7.1.29), encoded by DAK1 [YML070W] or DAK2 [YFL053W]. Rhea 15776, 15774; KEGG R01011; MetaNetX MNXR97361.
- Dihydroxyacetone phosphate + H+ + Nicotinamide adenine dinucleotide - reduced => Glycerol 3-phosphate + Nicotinamide adenine dinucleotide in the cytosol. Glycerol 3 phosphate dehydrogenase  NAD (EC 1.1.1.8, 1.1.1.94), encoded by GPD1 [YDL022W]. Rhea 11092, 11093; KEGG R00842; MetaNetX MNXR99876.
- Glycerol 3-phosphate + H2O => Glycerol + Phosphate in the cytosol. Glycerol-3-phosphatase (EC 3.1.3.2, 3.1.3.21), encoded by GPP2 [YER062C] or GPP1 [YIL053W]. KEGG R00841; MetaNetX MNXR99894.
- ATP + Glycerol => ADP + Glycerol 3-phosphate + H+ in the cytosol. Glycerol kinase (EC 2.7.1.30), encoded by GUT1 [YHL032C]. Rhea 21644, 21645; KEGG R00847; MetaNetX MNXR100348.
- Sn-Glycero-3-phosphocholine + H2O => Choline + Glycerol 3-phosphate + H+ in the cytosol. Glycerophosphodiester phosphodiesterase (Glycerophosphocholine) (EC 3.1.4.46, 3.1.4.2), encoded by GDE1 [YPL110C]. Rhea 16061, 16063; KEGG R01030; MetaNetX MNXR100410.
- Flavin adenine dinucleotide oxidized + Glycerol 3-phosphate => Dihydroxyacetone phosphate + Flavin adenine dinucleotide reduced in the mitochondria. Glycerol 3 phosphate dehydrogenase  FAD   mitochondrial (EC 1.1.99.5, 1.1.5.3), encoded by GUT2 [YIL155C]. Rhea 31283, 31285; KEGG R00848; MetaNetX MNXR99875.
- Dihydroxyacetone phosphate + H+ + Nicotinamide adenine dinucleotide - reduced => Glycerol 3-phosphate + Nicotinamide adenine dinucleotide in the mitochondria. Glycerol 3 phosphate dehydrogenase  NAD   mitochondrial (EC 1.1.1.8, 1.1.1.94), encoded by GPD2 [YOL059W]. Rhea 11092, 11093; KEGG R00842; MetaNetX MNXR99876.
- 1 2 Diacylglycerol yeast specific + Phosphatidylcholine yeast specific => 1 Acyl sn glycerol 3 phosphocholine yeast specific + Triglyceride yeast specific in the cytosol. Phosphatidylcholine diacylglycerol acyltransferase, encoded by LRO1 [YNR008W]. MetaNetX MNXR102400.
- H2O + 0.01 Triglyceride yeast specific => 0.01 1 2 Diacylglycerol yeast specific + 0.02 Decanoate (n-C10:0) + 0.06 Dodecanoate (n-C12:0) + H+ + 0.27 Hexadecanoate (n-C16:0) + 0.17 Hexadecenoate (n-C16:1) + 0.05 Octadecanoate (n-C18:0) + 0.24 Octadecenoate (n-C18:1) + 0.09 Octadecadienoate n C182 + 0.1 Tetradecanoate (n-C14:0) in the cytosol. Triacylglycerol lipase  yeast specific, encoded by TGL2 [YDR058C] or TGL3 [YMR313C]. MetaNetX MNXR143401.
- 0.01 1 2 Diacylglycerol yeast specific + 0.02 Decanoyl-CoA (n-C10:0CoA) + 0.06 Dodecanoyl-CoA (n-C12:0CoA) + 0.17 Hexadecenoyl-CoA (n-C16:1CoA) + 0.09 Octadecynoyl CoA n C182CoA + 0.24 Octadecenoyl-CoA (n-C18:1CoA) + 0.27 Palmitoyl-CoA (n-C16:0CoA) + 0.05 Stearoyl-CoA (n-C18:0CoA) + 0.1 Tetradecanoyl-CoA (n-C14:0CoA) => Coenzyme A + 0.01 Triglyceride yeast specific in the cytosol. Triglycerol synthesis, encoded by DGA1 [YOR245C] or ARE1 [YCR048W] or ARE2 [YNR019W]. MetaNetX MNXR143417.

Genes: GRE3, YPR1, DAK1, DAK2, GUT2, GPP2, GPP1, GCY1, GUT1, GDE1, GPD1, GPD2, LRO1, TGL2, TGL3, DGA1, ARE1, ARE2